Reactions and enzymes of one metabolic pathway
-  (EC 1.14.13): hispidin + dioxygen + NADPH + H+ = 3-hydroxyhispidin + H2O + NADP+
   note: natural substrates
   ids: MetaCyc RXN-19085
- no enzyme assigned: 3-hydroxyhispidin + dioxygen = 4-[(E)-2-(3,4-dihydroxyphenyl)ethenyl]-1,7-dihydroxy-2,3,5-trioxabicyclo[2.2.2]oct-7-en-6-one
   note: natural substrates
   ids: MetaCyc RXN-19087
- no enzyme assigned: 4-[(E)-2-(3,4-dihydroxyphenyl)ethenyl]-1,7-dihydroxy-2,3,5-trioxabicyclo[2.2.2]oct-7-en-6-one = excited state fungal oxyluciferin + CO2
   note: natural substrates
   ids: MetaCyc RXN-19088
- no enzyme assigned: excited state fungal oxyluciferin = ground state fungal oxyluciferin + hnu
   note: natural substrates, generic
   ids: MetaCyc RXN-19127
- no enzyme assigned: ground state fungal oxyluciferin + H2O = trans-caffeate + pyruvate + H+
   note: natural substrates
   ids: MetaCyc RXN-19086
Gene names in square brackets are Swiss-Prot proteins with that EC number.

Pathway: fungal bioluminescence (MetaCyc pathway; reactions matched in BKMS-react)